MNXR207282: reaction in the MetaNetX namespace

Reaction: hydrogencarbonate [side 1] + S-Glutathionyl-Ethacrynic-Acid [side 1] + prostaglandin-d3 [side 2] = hydrogencarbonate [side 2] + S-Glutathionyl-Ethacrynic-Acid [side 2] + prostaglandin-d3 [side 1]
Mass and charge balanced. Transport between compartments.
Compounds:
- hydrogencarbonate (MNXM1094693; chebi:17544), CHO3, charge -1, SMILES [H]OC(=O)[O-]
- S-Glutathionyl-Ethacrynic-Acid (MNXM1372797; vmhM:HC02201), C23H25Cl2N3O9S, charge -1, SMILES C=C(CC)C(=O)C1=C(Cl)C(Cl)=C(OCC(=O)SC[C@H](N=C([O-])CCC(N)C([O])=O)C(O)=NCC(=O)O)C=C1
- prostaglandin-d3 (MNXM1560468; vmhM:HC02210), C20H29O5, charge -1, SMILES CC/C=C\C[C@H](O)/C=C/[C@H]1C(=O)C[C@H](O)[C@@H]1C/C=C/CCCC(=O)[O-]

The same reaction in each source database:
- VMH r2283: Bicarbonate [cytosol] + S-Glutathionyl-Ethacrynic-Acid [cytosol] + prostaglandin-d3 [extracellular] => Bicarbonate [extracellular] + S-Glutathionyl-Ethacrynic-Acid [extracellular] + prostaglandin-d3 [cytosol]
